Organism: Syntrophomonas wolfei subsp. wolfei (strain DSM 2245B / Goettingen)

Sub-pathway: acetyl-CoA from acetate
Step 1 of 2: Acetate kinase, gene ackA (Swol_0768), UniProt Q0AYW5, EC 2.7.2.1
  acetate + ATP = acetyl phosphate + ADP [RHEA:11352]
  Cofactors: Mg(2+), Mn(2+)
  Location: Cytoplasm
  Function: Catalyzes the formation of acetyl phosphate from acetate and ATP. Can also catalyze the reverse reaction.
  Evidence for the pathway: by sequence model

Pathway: acetyl-CoA biosynthesis (metabolic intermediate biosynthesis) in Syntrophomonas wolfei subsp. wolfei (strain DSM 2245B / Goettingen).
